# SLC35A4
Organism: Homo sapiens
Identifier: L0R6Q1
Protein name: SLC35A4 upstream open reading frame protein

Regulation collected from pathway and interaction resources:
1. MYCN (N-myc proto-oncogene protein) induces transcription of SLC35A4 [HTRI, HTRIdb, DoRothEA confidence D; PMID 16093321]

Intercellular roles and location: intracellular, receptor, transmembrane